Battle between Rotavirus and Its Host for Control of the Interferon Signaling Pathway
The Battle between Rotavirus and Its Host for Control of the Interferon Signaling Pathway. Michelle M. Arnold, et al. PLoS Pathog. 2013 Jan;9(1):e1003064. PMC3554623, Figure 2

Viral nucleic acids may be recognized in a host cell by membrane-bound Toll-like receptors (TLR3) or cytoplasmic RIG-I-like receptors (RLRs). When activated by nucleic-acid binding, RLRs recruit and activate the signaling adaptor molecule IPS-1, which recruits a signaling complex that activates latent cytoplasmic transcription factors such as interferon regulatory factor 3 (IRF3) and nuclear factor-κB (NF-κB). TLR3 activation stimulates the recruitment of the adaptor TRIF, which acts as a platform for a variety of signaling molecules that also phosphorylate IRF3 or NF-κB. When signaled, the C-terminus of IRF3 is phosphorylated, causing a conformational change that leads to dimerization and nuclear translocation. NF-κB is held inactive by inhibitor of NF-κB (IκB). Signals generated during viral infection cause phosphorylation of IκB, followed by ubiquitination (orange circles) and proteasomal degradation mediated by the SKP-CUL-F-box-β-TrCP (SCFβ-TrCP) E3 ubiquitin ligase complex. NF-κB subsequently translocates to the nucleus. IRF3 and NF-κB bind to the IFN-β promoter in a cooperative manner with c-Jun/ATF-2 forming an enhanceosome complex initiating the transcription of IFN-β mRNA. Additional transcription factors, including IRF7, are induced by IFN-β and can also bind to the IFN-β promoter to enhance the transcription of IFN-β and IFN-α genes. PI3K activity may be required for mediating TLR3 and RIG-I signaling by an unknown mechanism (dashed line). PKR responds to dsRNA binding by phosphorylating eIF2α, which ultimately inhibits translation initiation. PKR is also thought to promote the secretion of IFN-β by an unknown mechanism (dashed line). Rotavirus can antagonize innate signaling pathways through several avenues (shown in red), the primary one representing the NSP1-induced degradation of IRF3 and IRF7. Some NSP1 proteins are also known to induce the degradation of β-TrCP. Rotavirus NSP3 can also impede antiviral responses by suppressing the translation of host mRNAs generated from IFN-stimulated genes. By sequestering viral RNAs within viroplasms, the virus can prevent their recognition by PKR, RIG-I, MDA-5, and other sensors that upregulate antiviral responses.

Possible Homo sapiens genes, matched automatically to the figure's text: TLR3, EIF2A, EIF4E, TBK1, IRF3, IRF7
